Caption: The benzoic acid biosynthetic network in plants. Solid arrows show established biochemical reactions, and dashed arrows depict possible steps not yet identified. Stacked arrows show the involvement of multiple enzymatic steps. The CoA-dependent β-oxidative pathway leading to BA-CoA formation is localized in peroxisomes and shown with a gray background. The proposed routes of the non–β-oxidative pathway in cytosol are also depicted. BA-CoA, benzoyl-CoA; BAlc, benzylalcohol; BAld, benzaldehyde; BALDH, benzaldehyde dehydrogenase; BB, benzylbenzoate; BPBT, benzoyl-CoA:benzylalcohol/2-phenylethanol benzoyltransferase; BSMT, benzoic acid/salicylic acid carboxyl methyltransferase; CA, cinnamic acid; CA-CoA, cinnamoyl-CoA; 4CL, 4-coumarate-CoA ligase; Eug, eugenol; EGS, eugenol synthase; IEug, isoeugenol; IGS, isoeugenol synthase; 3H3PPA, 3-hydroxy-3-phenylpropionic acid; 3H3PP-CoA, 3-hydroxy-3-phenylpropanoyl-CoA; KAT, 3-ketoacyl-CoA thiolase; MeBA, methylbenzoate; 3O3PP-CoA, 3-oxo-3-phenylpropanoyl-CoA; PAAS, phenylacetaldehyde synthase; PEB, phenylethylbenzoate; PhAld, phenylacetaldehyde; and PhEth, 2-phenylethanol.
Paper: Completion of the core β-oxidative pathway of benzoic acid biosynthesis in plants. Anthony V. Qualley, et al. Proc Natl Acad Sci U S A. 2012 Oct 2;109(40):16383-16388. PMC3479573, F1
Pathway figure: The benzoic acid biosynthetic network in plants
